Organism: Homo sapiens

Regulation collected from pathway and interaction resources:
- PCOLCE (Procollagen C-endopeptidase enhancer 1) activates [this gene product] [HINT, IntAct, Wang; PMID 18164932, 20207734, 20979576]
- Signalling regulators without a cited paper, each inhibits [this gene product]: FGF2, HGF, MGP, SMAD6 [Wang]
- Signalling regulators without a cited paper, each activates [this gene product]: HJV, RGMA, SMAD1 [Wang]
- AR (Androgen receptor) regulates transcription of [this gene product] [HTRIdb; PMID 20610535]
- ZNF8 (Zinc finger protein 8) represses transcription of [this gene product] [NTNU.Curated; PMID 12370310]
- hsa-miR-194-5p targets the mRNA of [this gene product] [miRTarBase; PMID 23584484]
- hsa-miR-204-5p targets the mRNA of [this gene product] [miRecords; PMID 20369013]
- hsa-miR-29b targets the mRNA of [this gene product] [miRTarBase; PMID 19956414]
- Binding partners, no direction known: ADRA1A [HPRD, SPIKE; PMID 15525470, 17145710]; [this gene product] [DIP, HINT, IntAct; PMID 19429706, 30034610]; CHRD [HINT, HPRD, IntAct, SPIKE; PMID 11260715, 19429706, 20043912, 10479448]; MSTN [HINT, IntAct; PMID 23829672, 25543063, 33961781]; YLPM1 [HPRD, SPIKE; PMID 16169070]

Intercellular roles and location: ecm, ecm regulator, extracellular, intracellular, ligand, receptor, secreted

Target: BMP1
Identifier: P13497
Protein name: Bone morphogenetic protein 1